Organism: Escherichia coli O8 (strain IAI1)

Member: Phosphomethylpyrimidine synthase, gene thiC (ECIAI1_4209), UniProt B7M7Q3, EC 4.1.99.17
  5-amino-1-(5-phospho-beta-D-ribosyl)imidazole + S-adenosyl-L-methionine = 4-amino-2-methyl-5-(phosphooxymethyl)pyrimidine + CO + 5'-deoxyadenosine + formate + L-methionine + 3 H(+) [RHEA:24840]
  Cofactors: [4Fe-4S] cluster
  Function: Catalyzes the synthesis of the hydroxymethylpyrimidine phosphate (HMP-P) moiety of thiamine from aminoimidazole ribotide (AIR) in a radical S-adenosyl-L-methionine (SAM)-dependent reaction.
  Evidence for the pathway: by sequence model
Member: Thiazole synthase, gene thiG (ECIAI1_4205), UniProt B7M738, EC 2.8.1.10
  [ThiS sulfur-carrier protein]-C-terminal-Gly-aminoethanethioate + 2-iminoacetate + 1-deoxy-D-xylulose 5-phosphate = [ThiS sulfur-carrier protein]-C-terminal Gly-Gly + 2-[(2R,5Z)-2-carboxy-4-methylthiazol-5(2H)-ylidene]ethyl phosphate + 2 H2O + H(+) [RHEA:26297]
  Location: Cytoplasm
  Evidence for the pathway: by sequence model
Member: tRNA sulfurtransferase, gene thiI (ECIAI1_0423), UniProt B7M3R2, EC 2.8.1.4
  [ThiI sulfur-carrier protein]-S-sulfanyl-L-cysteine + a uridine in tRNA + 2 reduced [2Fe-2S]-[ferredoxin] + ATP + H(+) = [ThiI sulfur-carrier protein]-L-cysteine + a 4-thiouridine in tRNA + 2 oxidized [2Fe-2S]-[ferredoxin] + AMP + diphosphate [RHEA:24176]
  [ThiS sulfur-carrier protein]-C-terminal Gly-Gly-AMP + S-sulfanyl-L-cysteinyl-[cysteine desulfurase] + AH2 = [ThiS sulfur-carrier protein]-C-terminal-Gly-aminoethanethioate + L-cysteinyl-[cysteine desulfurase] + A + AMP + 2 H(+) [RHEA:43340]
  Location: Cytoplasm
  Evidence for the pathway: by sequence model

Sub-pathway: 4-methyl-5-(2-phosphoethyl)-thiazole from 5-(2-hydroxyethyl)-4-methylthiazole
Step 1 of 1: Hydroxyethylthiazole kinase, gene thiM (ECIAI1_2178), UniProt B7M485, EC 2.7.1.50
  5-(2-hydroxyethyl)-4-methylthiazole + ATP = 4-methyl-5-(2-phosphooxyethyl)-thiazole + ADP + H(+) [RHEA:24212]
  Cofactors: Mg(2+)
  Function: Catalyzes the phosphorylation of the hydroxyl group of 4-methyl-5-beta-hydroxyethylthiazole (THZ).
  Evidence for the pathway: by sequence model

Pathway: thiamine diphosphate biosynthesis (cofactor biosynthesis) in Escherichia coli O8 (strain IAI1).
